Organism: Pseudomonas putida (strain W619)

Sub-pathway: L-glutamate 5-semialdehyde from L-glutamate
Step 1 of 2: Glutamate 5-kinase, gene proB (PputW619_4494), UniProt B1JF56, EC 2.7.2.11
  L-glutamate + ATP = L-glutamyl 5-phosphate + ADP [RHEA:14877]
  Location: Cytoplasm
  Function: Catalyzes the transfer of a phosphate group to glutamate to form L-glutamate 5-phosphate.
  Evidence for the pathway: by sequence model
Step 2 of 2: Gamma-glutamyl phosphate reductase, gene proA (PputW619_0610), UniProt B1J133, EC 1.2.1.41
  L-glutamate 5-semialdehyde + phosphate + NADP(+) = L-glutamyl 5-phosphate + NADPH + H(+) [RHEA:19541]
  Location: Cytoplasm
  Evidence for the pathway: by sequence model

Pathway: L-proline biosynthesis (amino-acid biosynthesis) in Pseudomonas putida (strain W619).
